Pathomechanisms of LN outside the kidney
The Pathogenesis of Lupus Nephritis. Maciej Lech, et al. J Am Soc Nephrol. 2013 Sep;24(9):1357-1366. PMC3752952, Figure 1

Pathomechanisms of LN outside the kidney. (A) Genetic variants of homeostatic cell death (i.e., Fas variants) and the rapid clearance of dead cell corpses (e.g., C3/4 variants or DNAses variants) result either in secondary necrosis or incomplete chromatin digestion, which both promote the exposure of nuclear particles to the immune system. (B) Nuclear particles resemble viral particles and activate the same viral nucleic acid recognition receptors on antigen-presenting cells. Genetic variants of those signaling elements are recognized to be risk factors for SLE. The activation of antigen-presenting cells changes (by costimulation) the immune interpretation of concomitantly presented antigens of the same particle. (C) Polyclonal lymphocyte expansion has multiple effects on the disease process and genetic variants further affect the differentiation of T helper cells. The complex regulation of lymphocyte activation and expansion is affected by multiple genetic variants. The susceptibility genes and genes/molecules that are involved within each biologic pathway are listed to the right: C1q, C2, C4A/B, C-reactive protein (CRP), α-glucoside transporter 5 (ATG5), three prime repair exonuclease 1 (TREX1), B cell CLL/lymphoma 2 (Bcl-2), IL-2 receptor α (IL-2Rα), tyrosine-protein kinase receptor 3 (TYRO3), mast/stem cell growth factor (MGF), Fcγ receptor (FcGR), HLA IL-1 receptor–associated kinase (HLA IRAK), IFN regulatory factor (IRF), signal transducer and activator of transcription (STAT), integrin αM (ITGAM), TNF α-induced protein 3 (TNFAIP3), zinc finger protein 36 (Zfp-36), IL-4, IFN-γ, MHCI, MHCII, TNF, TLR7, single Ig and Toll-IL 1 receptor (SIGIRR), B cell scaffold protein with ankyrin repeats 1 (BANK1), B lymphoid tyrosine kinase (BLK), IKAROS family zinc finger 1 (IKZF1), protein tyrosine phosphatase, nonreceptor type 22 (PTPN22), pituitary tumor-transforming 1 (PTTG1), RAS guanyl releasing protein 3 (RASGRP3), TNF (ligand) superfamily, member 4 (TNFSF4), TNFAIP3-interacting protein 1 (TNIP1), transmembrane activator and calcium-modulator and cyclophilin ligand interactor (TACI), BAFF/BLyS, cytotoxic T-lymphocyte antigen 4 (CTLA-4), programmed cell death protein 1 (PD-1/PDCD-1), and Gadd45 (activated by the stress-inducible GADD45).

Automatic matches of the figure's words to Homo sapiens gene names (unchecked): C2, CRP, C4A, TREX1, ATG5, CR1, FAS, CR2, DNASE1, TYRO3, FCGR3A, FCGR2A, IRAK1, ITGAM, STAT4, IRF5, TNFAIP3, SIGIRR, TNF, TLR7, BLK, BANK1, ETS1, LYN, IKZF1, STAT1, PTTG1, PTPN22, RASGRP3, TNIP1, TNFSF4, CD22, CD19
